MNXR158848: HMR 7255

Reaction: Dehydrodolichol diphosphate, human liver homolog = Dolichol diphosphate, human liver homolog
Not balanced or not checked.
Compounds:
- Dehydrodolichol diphosphate, human liver homolog (MNXM148197; biggM:dedoldp__L)
- Dolichol diphosphate, human liver homolog (MNXM148228; biggM:doldp__L)

The same reaction in each source database:
- BiGG HMR_7255 (HMR 7255): Dolichol diphosphate, human liver homolog = 20 H+ + Dehydrodolichol diphosphate, human liver homolog
